Relations of Homo sapiens ALPL in HumanCyc, through Pathway Commons
These relations were computed from reaction records, so a cited paper may support only one of the underlying steps.

ALPL catalyses a step that precedes the step catalysed by SULT1C3; SULT1E1.
ALPL controls consumption of phosphate monoester.
ALPL controls production of alcohol.